SynGO synapse annotation of Gabrb1
GO-CAM causal activity model. Organism: Mus musculus.
Rationale: GABAB1-deficient (GABAB1-/-) mice were generated. Using classical electrophysiological techniques together with application of baclofen, a GABA B agonist, authors showed lost of Pre- and Postsynaptic GABAB Responses in GABA B1 -/- mice. This demonstrates that GABAB1 is an essential component of pre- and postsynaptic GABAB receptors.. Experimental description: Horizontal slices containing the hippocampus (300 um thick) were prepared from P12 to P21 mice using standard procedures.
Gene products: Gabrb1

Annotated activities:
1. G protein-coupled neurotransmitter receptor activity, enabled by Gabrb1 [electrophysiology assay, knockout, pharmacological assay: PMID 11498050]
   occurs in: GABA-ergic synapse (part of hippocampal formation) [PMID 11498050]

2. G protein-coupled neurotransmitter receptor activity, enabled by Gabrb1 [electrophysiology assay, knockout, pharmacological assay: PMID 11498050]
   occurs in: Schaffer collateral - CA1 synapse [PMID 11498050]